# Homocystinuria, Cystathionine beta-Synthase Deficiency (SMP0000515, PW000491)

Organism: Homo sapiens
Category: Metabolite Pathway / Disease

## Steps
1. Homocysteine + L-Serine => Water + L-Cystathionine; catalyst: Cystathionine beta-synthase (CBS); EC 4.2.1.22; in Cytoplasm
2. Water + L-Cystathionine => 2-Ketobutyric acid + L-Cysteine + Ammonia; catalyst: Cystathionine gamma-lyase (CTH); EC 4.4.1.1; in Cytoplasm

## Linked pathways
Methionine Metabolism (SMP0000033) via Homocysteine; Threonine and 2-Oxobutanoate Degradation (SMP0000452) via 2-Ketobutyric acid; Glycine and Serine Metabolism (SMP0000004) via L-Serine; Betaine Metabolism (SMP0000123) via Homocysteine; Cysteine Metabolism (SMP0000013) via L-Cysteine; Taurine and Hypotaurine Metabolism (SMP0000021) via L-Cysteine; Pantothenate and CoA Biosynthesis (SMP0000027) via L-Cysteine

## Proteins
Cystathionine beta-synthase (CBS, P35520); Cystathionine gamma-lyase (CTH, P32929)

## Metabolites
2-Ketobutyric acid; Ammonia; Homocysteine; L-Cystathionine; L-Cysteine; L-Serine; Water

## Description
Homocystinuria, Cystathionine beta-Synthase Deficiency, also known as homocystinuria, is a inherited disorder of amino acid methionine metabolism caused by a defective cystathionine beta-Synthase. Cystathionine beta-Synthase catalyzes the conversion of homocysteine and L-Serine into L-Cystathionine which is the substrate of cystathionine gamma-lyase. This disorder is characterized by a large accumulation of homocysteine in the cell. Symptoms of the disorder include thromboembolism, ectopia lentis and/or severe myopia, skeletal system deficiency and developmental delay. Treatment with homocystinuria aims at correct the biochemical abnormalities through disorder management (e.g. surveillance, circumstances to avoid, prevention of primary manifestations, etc.

## References
PMID 20301697, PMID 15539209, PMID 3309559, PMID 15189131, PMID 9790750, PMID 10338090, PMID 7903580, PMID 12574942, PMID 1339280, PMID 14702039